Target: GH2
Organism: Homo sapiens
Identifier: P01242
Protein name: Growth hormone variant

Regulation collected from pathway and interaction resources:
- Signalling regulators without a cited paper, each inhibits GH2: GH1 [Wang]
- FOXF1 (Forkhead box protein F1) induces transcription of GH2 [DoRothEA-A, ExTRI, HTRI, HTRIdb, NTNU.Curated, SIGNOR, TRRUST, DoRothEA confidence A; PMID 16772323]
- FOXF2 (Forkhead box protein F2) induces transcription of GH2 [ExTRI, NTNU.Curated; PMID 16772323]
- POU1F1 (Pituitary-specific positive transcription factor 1) induces transcription of GH2 [KEGG, KEGG-MEDICUS, TRRUST, DoRothEA confidence A; PMID 7608249]
- SP1 (Transcription factor Sp1) induces transcription of GH2 [RegNetwork, TRED, TRRUST, DoRothEA confidence A; PMID 1427648]
- Transcription factors without a cited paper, each regulates transcription of GH2: USF1 [JASPAR, RegNetwork, TRED, DoRothEA confidence C]

Intercellular roles and location: ecm, extracellular, intracellular, ligand, secreted